EC 2.7.13.3: histidine kinase (BRENDA) (part 2 of 16)
Substrates and products in Escherichia coli: regulator protein OmpR + ATP -> ? [Roberts 1994]; protein + ATP -> ? (autophosphorylation) [Nagasawa 1992, Tanaka 1998, Ninfa 1991, McNally 1991, Zhou 1996a, Georgellis 1998, Georgellis 1997, Iuchi 1990, Janausch 2002]; protein + ATP -> ? (H243 is a site of autophosphorylation as well as transphosphorylation to the conserved D55 residue of response regulator OmpR) [Tanaka 1998]; regulator protein OmpR + ATP -> ? (H243 is the a site of autophosphorylation as well as transphosphorylation to the conserved D55 residue of response regulator OmpR) [Tanaka 1998]; BvgA + ATP -> ? (one hybrid histidine kinase consisting of the BvgS transmitter and HPt domains and of the EvgS receiver domain BvgS-TO-EvgS-R is able to phosphorylate BvgA but not EvgA. In contrast, the hybrid protein consisting of the BvgS transmitter and the EvgS receiver and HPt domains BvgS-T-EvgS-RO is unable to phosphorylate BvgA but efficiently phosphorylates EvgA) [Perraud 1998]; EvgA + ATP -> ? (one hybrid histidine kinase consisting of the BvgS transmitter and HPt domains and of the EvgS receiver domain BvgS-TO-EvgS-R is able to phosphorylate BvgA but not EvgA. In contrast, the hybrid protein consisting of the BvgS transmitter and the EvgS receiver and HPt domains BvgS-T-EvgS-RO is unable to phosphorylate BvgA but efficiently phosphorylates EvgA) [Perraud 1998]; DcuR + ATP -> ? (the phosphoryl group of DcuS is rapidly transferred to the response regulator DcuR. Upon phosphorylation, DcuR binds specifically to dcuB promoter DNA) [Janausch 2002]; TorR + ATP -> ? (TorS is a sensor that contains three phosphorylation sites and transphosphorylates TorR via a four-step phosphorelay, His443 to Asp723 to His850 to Asp(TorR). TorS can dephosphorylate phospho-TorR when trimethylamine N-oxide is removed. Dephosphorylation probably occurs by a reverse phosphorelay, Asp(TorR) to His850 to Asp723) [Ansaldi 2001]; ATP + histidine kinase EnvZ -> ADP + histidine kinase EnvZ N-phospho-L-histidine (autophosphorylation. Probing catalytically essential domain orientation in histidine kinase EnvZ by targeted disulfide crosslinking) [Cai 2003]; ATP + protein L-histidine -> ADP + protein N-phospho-L-histidine [Filippou 2008]
Cofactors in Escherichia coli: ATP [Filippou 2008, Affandi 2016, Eguchi 2014]
Metals and ions in Escherichia coli: Ag+ (CusS forms a homodimer with four Ag(I) binding sites per dimeric complex, binding site structure, overview) [Affandi 2016]; Mg2+ (required) [Affandi 2016, Eguchi 2014]; the structure of the periplasmic sensor domain of the histidine kinase CusS shows unusual metal ion coordination at the dimeric interface. Two symmetric metal binding sites are found at the dimeric interface, which are each formed by two histidines and one phenylalanine with an unusual cation-Pi interaction, the other metal ion binding sites are in a non-conserved region within each monomer. The metal ion binding site at the dimer interface is more important for function. Metal-induced dimerization results in increases in kinase activity in the cytoplasmic domains of CusS. Functional roles of the metal binding sites in CusS, overview [Affandi 2016]; Ag+ (the periplasmic sensor domain of CusS directly interacts with Ag(I) ions and undergoes a conformational change upon metal binding. Metal binding also enhances the tendency of the domain to dimerize. No molecules of Ag+ per enzyme molecule for the purified enzyme, and 3.82 molecules of Ag+ per enzyme molecule after dialysis against Ag+, Ni2+, Zn2+, and Cu+ ions) [Gudipaty 2014]; Cu+ (0.14 molecules of Cu+ per enzyme molecule for the purified enzyme, and 0.23 molecules of Cu+ per enzyme molecule after dialysis against Ag+, Ni2+, Zn2+, and Cu+ ions) [Gudipaty 2014]; the enzyme does not bind Ni2+ or Zn2+ [Gudipaty 2014]; K+ (activates) [Eguchi 2014]; addition of KCl, NaCl, and LiCl to M9 medium (pH 5.5) at final concentrations of 50 and 100 mM induces the transcriptional activity of ydeP but not addition of MgCl2 [Eguchi 2014]; Na+ (activates) [Eguchi 2014]
Activators (+) in Escherichia coli: citrate (effector of CitA) [Scheu 2008]; fumarate (effector of DcuS) [Scheu 2008]; LprF (direct regulator of KdpD) [Buelow 2010]; LprJ (direct regulator of KdpD) [Buelow 2010]; UhpC (UhpC stimulates UhpB autophosphorylation in the presence of D-glucose 6-phosphate) [Buelow 2010]; a high concentration of alkali metals (Na+, K+) in addition to low pH is essential for the activation of histidine kinase EvgS. EvgS/EvgA is activated under mildly acidic conditions at pH 5.0-5.5. EvgS has a large periplasmic sensor region consisting of two tandem bacterial periplasmic solute-binding protein (PBPb) domains at its N-terminus. The periplasmic sensor region of EvgS is necessary for EvgS activation, and Leu152, located within the first PBPb domain, is involved in the activation. Alkali metals are perceived at the periplasmic sensor region, whereas the cytoplasmic linker domain, connecting the transmembrane region and the histidine kinase domain, is required for low-pH perception [Eguchi 2014]
Inhibitors (-) in Escherichia coli: HCl (cytoplasmic phosphorylated AtoS is sensitive to treatment with 1 N HCl but stable in the presence of 1 N NaOH) [Filippou 2008]; (4-[2-[4-(4-cyanobenzyl)-3-oxo-3,4-dihydro-2H-1,4-benzoxazin-2-yl]ethoxy]phenyl)methanaminium chloride [Mueller-Premru 2009]; 2-(4-[2-[4-(4-chlorobenzyl)-3-oxo-3,4-dihydro-2H-1,4-benzoxazin-2-yl]ethoxy]phenyl)ethanaminium chloride [Mueller-Premru 2009]; 2-(4-[2-[4-(4-cyanobenzyl)-3-oxo-3,4-dihydro-2H-1,4-benzoxazin-2-yl]ethoxy]phenyl)ethanaminium chloride [Mueller-Premru 2009]; Cu2+ (the wild-type strain experiences copper susceptibility at 2.75 mM CuSO4, whereas DELTAcusS mutant cells show a phenotype at lower concentrations) [Affandi 2016]
Function in Escherichia coli: physiological function (the TorS histidine kinase activates the trimethylamine-N-oxide reductase pathway when sensing trimethylamine-N-oxide in the environment) [Moore 2009]; metabolism (DcuS and CitA are involved in the regulation of carboxylate metabolism) [Scheu 2008]; physiological function (KdpD regulates the expression of potassium transporters in response to osmolarity) [Buelow 2010]; malfunction (the wild-type strain experiences copper susceptibility at 2.75 mM CuSO4, whereas DELTAcusS mutant cells show a phenotype at lower concentrations. The growth defects observed in the DELTAcusS strain can be partially rescued by expression of intact CusS from a plasmid) [Affandi 2016]; physiological function (in bacteria, two-component systems act as signaling systems to respond to environmental stimuli. Two-component systems generally consist of a sensor histidine kinase and a response regulator, which work together through histidyl-aspartyl phospho-relay to result in gene regulation. One of the two-component systems in Escherichia coli, CusS-CusR, is known to induce expression of cusCFBA genes under increased periplasmic Cu(I) and Ag(I) concentrations to help maintain metal ion homeostasis. CusS senses increasing metal ion concentrations and activates CusR. ATP-dependent auto-phosphorylation occurs at a conserved His residue in the kinase core. The phosphoryl group is then transferred from the histidine kinase to a conserved Asp residue on the N-terminal receiver domain of the response regulator, which in turn activates the C-terminal effector domain to mediate an adaptive response. The phosphorylated response regulator activates transcription of genes that respond to the environmental stimulus. Analysis of the molecular role of CusS in Cu(I)/Ag(I) resistance and the mechanism of CusS signal transduction in Escherichia coli, overview. In response to periplasmic Ag(I) and Cu(I), CusS upregulates the genes to express the CusCBA Cu(I)/Ag(I) efflux pump to remove excess metal ions from the cell) [Affandi 2016]; evolution (the CusS histidine kinase has overall sequence identity to putative metal-sensing HKs such as SilS (56%), CopS (42%), PcoS (38%) and CinS (35%)) [Gudipaty 2014]; the periplasmic sensor domain of CusS directly interacts with Ag(I) ions and undergoes a conformational change upon metal binding. Metal binding also enhances the tendency of the domain to dimerize. For NMR structure analysis, the enzyme is prepared with Ag+, Ni2+, Zn2+, and Cu+ ions via dialysis [Gudipaty 2014]
Function in Escherichia coli: physiological function (CusS is a prototypical periplasmic sensing histidine kinase, the histidine kinase CusS of the CusRS two-component system functions as a Ag(I)/Cu(I)-responsive sensor kinase and is essential for induction of the genes encoding the CusCFBA efflux pump. CusS has an important role in silver resistance and regulation of copper homeostasis) [Gudipaty 2014]; EvgS is a hybrid histidine kinase composed of a histidine kinase domain, receiver domain, and Hpt transmitter domain. The phosphate at the initial histidine residue in the histidine kinase domain is subsequently transferred to an aspartate residue in the receiver domain and is relayed to the second histidine residue in the Hpt domain before being transferred to the aspartate residue in EvgA [Eguchi 2014]; physiological function (two-component signal transduction systems (TCSs) in bacteria perceive environmental stress and transmit the information via phosphorelay to adjust multiple cellular functions for adaptation. The EvgS/EvgA system is a TCS that confers acid resistance to Escherichia coli cells. Activation of the EvgS sensor initiates a cascade of transcription factors, EvgA, YdeO, and GadE, which induce the expression of a large group of acid resistance genes) [Eguchi 2014]; physiological function (outer-membrane lipoprotein RcsF interacts with the periplasmic domain of the innermembrane-localized histidine kinase RcsC (RcsCperi). RcsCperi, when secreted to the periplasm by fusion to maltose-binding protein, titrates RcsF's activating effect. Deletions in the periplasmic domain of RcsC abolish the activation effect of RcsF) [Sato 2017]; physiological function (an allosteric switching mechanism may involve two autophosphorylation and two phosphotransfer reactions. The CpxR-mediated allosteric control of the autophosphorylation reaction ensures that the large-scale domain movements proceed in a coordinated way along the cycle, thus optimizing the overall catalytic efficiency) [Mechaly 2017]
Localisation in Escherichia coli: membrane (bound to) [Roberts 1994]; membrane [Nagasawa 1992, Drury 1988, Iuchi 1990]; membrane (cytoplasmic side of inner membrane) [Comeau 1985]; membrane (EnvZ is a transmembrane protein with histidine kinase activity in its cytoplasmic region. The cytoplasmic region contains two functional domains: domain A, residues 223-289, contains the conserved histidine residue H243, a site of autophosphorylation as well as transphosphorylation to the conserved D55 residue of response regulator OmpR) [Tanaka 1998]; membrane (transmembrane regions of EnvZ play roles in transmembrane signaling) [Tokishita 1992]; membrane (transmembrane protein) [Tomomori 1999]; membrane (the region between the hydrophobic segments of CpxA is periplasmic, whereas the region carboxy-terminal to the second such segment is cytoplasmic. CpxA functions as a trans-membrane sensory protein) [Weber 1988]; membrane (may be a membrane protein) [Makino 1986]; membrane (a large periplasmic domain is lacking and an extended cytoplasmic domain is present besides the kinase domain) [Scholten 1993]; cytoplasmic membrane (enzyme is anchored to the cytoplasmic membrane by the amino-terminal region) [Yamada 1990]; membrane (KdpD is anchored to the membrane by four membrane-spanning segments near its middle, with both C-terminal and N-terminal portions in the cytoplasm) [Walderhaug 1992]; membrane (KdpD has four membrane-spanning segments in the middle of the polypeptide chain, whereas N and C terminus are both cytoplasmic) [Zimmann 1995]; membrane (membrane-bound protein comprising at least three cytoplasmic domains) [Georgellis 1997]; membrane (DcuS contains two putative transmembrane helices flanking an approximately 140-residue N-terminal domain apparently located in the periplasm) [Golby 1999]; membrane (DcuS is a membrane-integral sensor kinase, and the sensory and kinase domains are located on opposite sides of the cytoplasmic membrane) [Janausch 2002]; membrane (transmembrane enzyme) [Cai 2003]; inner membrane (the enzyme is distributed evenly about the membrane of Escherichia coli) [Boyd 2000]; inner membrane (EnvZ with a N-terminal cytoplasmic tail (residues 1-15), two transmembrane domains (residues 16-34 and residues 163-179) flanking a periplasmic domain (residues 48-162), and a cytoplasmic domain (residues 180-450). The cytoplasmic domain can be further dissected into a linker or HAMP domain (residues 180-222), domain A (dimerization and histidine containing domain, residues 223-289) and domain B (catalysis assisting and ATP binding domain, residues 290-450), UhpB contains eight transmembrane segments) [Khorchid 2006]
Localisation in Escherichia coli: cytosol (structure-function relationship in the cytoplasmic PAS domain, the multidomain protein DcuS possesses functional domains in the periplasm, within the membrane and in the cytoplasm, the localization depends on the functional state, overview) [Etzkorn 2008]; periplasm (the multidomain protein DcuS possesses functional domains in the periplasm, within the membrane and in the cytoplasm, the localization depends on the functional state, overview) [Etzkorn 2008]; plasma membrane (the multidomain protein DcuS possesses functional domains in the periplasm, within the membrane and in the cytoplasm, the localization depends on the functional state, overview) [Etzkorn 2008]; cytoplasm [Filippou 2008]; membrane (membrane-integral protein, DcuS and CitA accumulate at the cell poles) [Scheu 2008]; membrane (CusS is a membrane-associated histidine kinase with a periplasmic sensor domain connected to the cytoplasmic ATP-binding and catalytic domains through two transmembrane helices) [Affandi 2016]; the structure of the periplasmic sensor domain of the histidine kinase CusS shows unusual metal ion coordination at the dimeric interface [Affandi 2016]; membrane (a periplasmic sensor domain is flanked by transmembrane alpha-helices which link it to conserved cytoplasmic catalytic domains) [Gudipaty 2014]; cell membrane [Eguchi 2014]
Post-translational modification in Escherichia coli: phosphoprotein (His243 is the major site of phosphorylation on EnvZ) [Roberts 1994]; phosphoprotein (autophosphorylation) [Nagasawa 1992, Tanaka 1998, Ninfa 1991, McNally 1991, Zhou 1996a, Georgellis 1998, Georgellis 1997, Iuchi 1990, Janausch 2002]; phosphoprotein (enzyme undergoes phosphorylation in the presence of ATP) [Nagasawa 1992]; phosphoprotein (purified BarA protein is able to autophosphorylate when incubated with [gamma-(32)P]ATP but not with [alpha-(32)P]ATP or [gamma-(32)P]GTP. Phosphorylated BarA, in turn, acts as an efficient phosphoryl group donor to UvrY. BarA and UvrY constitute a new two-component system for gene regulation in Escherichia coli) [Pernestig 2001]; phosphoprotein (His243 is the a site of autophosphorylation as well as transphosphorylation to the conserved D55 residue of response regulator OmpR) [Tanaka 1998]; phosphoprotein (the major site at which NRII is autophosphorylated is contained within a peptide consisting of amino acid residues 136-142 of NRII, and thus probably corresponds to H139. A minor site of phosphorylation, accounting for about 2% of the phosphate in NRII-P, is found in a peptide that corresponds to residues 158-169) [Ninfa 1991]; phosphoprotein (the phosphotransfer domain, CheA1-134, contains the site of phosphorylation, His48, and two other histidine residues, His26 and His67) [Zhou 1997]; phosphoprotein (autophosphorylation, histidine-398 in the conserved H-box is the phospho-accepting site) [Filippou 2008]; phosphoprotein [Buelow 2010]; phosphoprotein (ATP-dependent autophosphorylation occurs at a conserved His residue in the kinase core. The phosphoryl group is then transferred from the histidine kinase to a conserved Asp residue on the N-terminal receiver domain of the response regulator, which in turn activates the C-terminal effector domain to mediate an adaptive response. The phosphorylated response regulator activates transcription of genes that respond to the environmental stimulus) [Affandi 2016]; phosphoprotein (autophosphorylation of the homodimer occurs in trans. No cooperativity in autophosphorylation of CpxA is observed despite its asymmetric structures. Minor amounts of ADP generated during autophosphorylation reactions or present in ATP preparations, can produce about 50% total phosphorylation) [Bouillet 2020]
Variants in Escherichia coli: H243X (the His residue at position 243 of the EnvZ protein is changed by means of site-directed mutagenesis. The mutant EnvZ protein is defective in its in vitro ability not only as to EnvZ-autophosphorylation but also OmpR-phosphorylation and OmpR-dephosphorylation. This particular mutant EnvZ protein seems to exhibit null functions as to the in vivo osmoregulatory phenotype) [Kanamaru 1990]; cheA mutations leading to defects in chemotaxis are mapped and characterized [Oosawa 1988]; construction of several phoR genes, with various deletions in the 5' regions, which are regulated by the trp-lac hybrid promoter. The PhoR1084 and PhoR1159 proteins that lack the 83 and 158 N-terminal amino acids, respectively, retain the positive function for the expression of phoA that codes for alkaline phosphatase, but lack the negative function. The PhoR1263 protein that lacks the 262 N-terminal amino acids is deficient in both functions [Yamada 1990]; the histidine phosphorylation sites of each TorS transmitter domain and the aspartate phosphorylation site of the TorS receiver are individually changed by site-directed mutagenesis. All three phosphorylation sites proved essential for in vivo induction of the tor structural operon and for in vitro transphosphorylation of the cognate TorR response regulator. The His to Gln change in the classical transmitter domain abolished TorS autophosphorylation, whereas TorS undergoes significant autophosphorylation when the phosphorylation site of its receiver or alternative transmitter is changed [Jourlin 1997]; D286C (t1/2 at room temperature is 16 min, compared to 12 min for wild-type enzyme. 71% of the wild-type phosphatase activity) [Qin 2003]; E257C (t1/2 at room temperature is 30 min, compared to 12 min for wild-type enzyme. 31% of the wild-type phosphatase activity) [Qin 2003]; E261C (t1/2 at room temperature is 15 min, compared to 12 min for wild-type enzyme. 77% of the wild-type phosphatase activity) [Qin 2003]; E268C (t1/2 at room temperature is 23 min, compared to 12 min for wild-type enzyme. 45% of the wild-type phosphatase activity) [Qin 2003]; E275C (t1/2 at room temperature is 28 min, compared to 12 min for wild-type enzyme. 34% of the wild-type phosphatase activity) [Qin 2003]; E276C (t1/2 at room temperature is 68 min, compared to 12 min for wild-type enzyme. 5% of the wild-type phosphatase activity) [Qin 2003]; E282C (t1/2 at room temperature is 15 min, compared to 12 min for wild-type enzyme. 77% of the wild-type phosphatase activity) [Qin 2003]
Variants in Escherichia coli: G240C (t1/2 at room temperature is 10 min, compared to 12 min for wild-type enzyme. 123% of the wild-type phosphatase activity) [Qin 2003]; G264C (t1/2 at room temperature is 12 min, compared to 12 min for wild-type enzyme. As active as wild-type enzyme) [Qin 2003]; H243K (inactive mutant protein) [Qin 2003]; H243N (inactive mutant protein) [Qin 2003]; H243S (inactive mutant protein) [Qin 2003]; H243V (inactive mutant protein) [Qin 2003]; H243Y (inactive mutant protein) [Qin 2003]; K272C (t1/2 at room temperature is 55 min, compared to 12 min for wild-type enzyme. 10% of the wild-type phosphatase activity) [Qin 2003]; L236C (t1/2 at room temperature is 25 min, compared to 12 min for wild-type enzyme. 40% of the wild-type phosphatase activity) [Qin 2003]; L254C (inactive mutant enzyme, t1/2 at room temperature is 90 min, compared to 12 min for wild-type enzyme) [Qin 2003]; N271C (t1/2 at room temperature is 36 min, compared to 12 min for wild-type enzyme. 23% of the wild-type phosphatase activity) [Qin 2003]; N278C (t1/2 at room temperature is 45 min, compared to 12 min for wild-type enzyme. 15% of the wild-type phosphatase activity) [Qin 2003]; Q262C (t1/2 at room temperature is 11 min, compared to 12 min for wild-type enzyme. 111% of the wild-type phosphatase activity) [Qin 2003]; Q283C (t1/2 at room temperature is 13 min, compared to 12 min for wild-type enzyme. 91% of the wild-type phosphatase activity) [Qin 2003]; R246C (t1/2 at room temperature is 62 min, compared to 12 min for wild-type enzyme. 7% of the wild-type phosphatase activity) [Qin 2003]; S242C (t1/2 at room temperature is 39 min, compared to 12 min for wild-type enzyme. 20% of the wild-type phosphatase activity) [Qin 2003]; S260C (t1/2 at room temperature is 13 min, compared to 12 min for wild-type enzyme. 91% of the wild-type phosphatase activity) [Qin 2003]; S269C (t1/2 at room temperature is 20 min, compared to 12 min for wild-type enzyme. 54% of the wild-type phosphatase activity) [Qin 2003]; T235C (t1/2 at room temperature is 14 min, compared to 12 min for wild-type enzyme. 84% of the wild-type phosphatase activity) [Qin 2003]; T247R (inactive mutant protein) [Qin 2003]; T250C (t1/2 at room temperature is 23 min, compared to 12 min for wild-type enzyme. 45% of the wild-type phosphatase activity) [Qin 2003]; T256C (t1/2 at room temperature is 27 min, compared to 12 min for wild-type enzyme. 36% of the wild-type phosphatase activity) [Qin 2003]; Y265C (t1/2 at room temperature is 20 min, compared to 12 min for wild-type enzyme. 54% of the wild-type phosphatase activity) [Qin 2003]
Variants in Escherichia coli: mutations within the linker HAMP domain block the osmosensing function of EnvZ [Khorchid 2006]; N248A (site-directed mutagenesis, the mutation activates the enzyme) [Etzkorn 2008]; N248D (site-directed mutagenesis, the mutation activates the enzyme) [Etzkorn 2008]; N248G (site-directed mutagenesis, the mutation activates the enzyme) [Etzkorn 2008]; H398L (the mutant retains itscapability to bind ATP and is competent to catalyze the transphosphorylation of an AtoS G-box (G565A) mutant protein which otherwise fails to autophosphorylate due to its inability to bind ATP) [Filippou 2008]; F43I (site-directed mutagenesis, the mutation results in a slightly reduced growth defect compared to the construct in which all interface binding site residues are mutated) [Affandi 2016]; H176A (site-directed mutagenesis, the mutation results in the same growth defects as the construct in which all interface binding site residues are mutated) [Affandi 2016]; H42A (site-directed mutagenesis, the mutation results in the same growth defects as the construct in which all interface binding site residues are mutated) [Affandi 2016]; construction of a DELTAcusS enzyme nockout mutant in an Escherichia coli strain in which the chromosomal copy of the gene for the multicopper oxidase CueO has been deleted (DELTAcueO). CueO converts Cu(I) to Cu(II) and therefore the use of the strain with the cueO deletion allows the observation of a growth phenotype even under aerobic conditions. The chromosomal copy of cusS is deleted from this background strain to allow characterization of CusS variants expressed from a plasmid. Partial functional complementation ofthe mutant strain with lasmid-expressed wild-type enzyme. The mutations do not significantly affect the relative expression levels of CusS [Affandi 2016]; K152A (site-directed mutagenesis, the mutant is expressed in the membrane at levels comparable to the wild-type EvgS strain. The mutant shows moderate activation by KCl-supplemented M9 medium, pH 5.5) [Eguchi 2014]; K152E (site-directed mutagenesis, the mutant is expressed in the membrane at levels comparable to the wild-type EvgS strain. The mutant shows strong activation by KCl-supplemented M9 medium, pH 5.5) [Eguchi 2014]; K152F (naturally occuring mutation and site-directed mutagenesis, in the mutant, EvgS activation is observed only by complementation with pBADevgS, mutation L152F leads to the desensitization of EvgS in strain KMY1. The mutant shows no activation by KCl-supplemented M9 medium, pH 5.5. The L152F mutation is found in only two Escherichia coli strains, MC4100 and DH1) [Eguchi 2014]
Variants in Escherichia coli: K152I (site-directed mutagenesis, the mutant is expressed in the membrane at levels comparable to the wild-type EvgS strain. The mutant shows strong activation by KCl-supplemented M9 medium, pH 5.5) [Eguchi 2014]; K152R (site-directed mutagenesis, the mutant is expressed in the membrane at levels comparable to the wild-type EvgS strain. The mutant shows moderate activation by KCl-supplemented M9 medium, pH 5.5) [Eguchi 2014]; K152Y (site-directed mutagenesis, the mutant is expressed in the membrane at levels comparable to the wild-type EvgS strain. The mutant shows no activation by KCl-supplemented M9 medium, pH 5.5) [Eguchi 2014]; construction of EvgS-PhoQ chimeras and activation of these chimera sensors, overview. The EvgS sensor domain is fused to the cytoplasmic region of PhoQ to examine whether it still responded to the signals. In chimera PvgS-A, the region from the N terminus to the transmembrane region of EvgS (residues 1 to 558 of EvgS) is fused to the cytoplasmic region of PhoQ (residues 215 to 486 of PhoQ) comprising the HAMP, HisKA, and HATPase_c domains, and in chimera PvgS-B, the region from the N terminus to the linker domain of EvgS (residues 1 to 710 of EvgS) is fused to the HisKA and HATPase_c domains of PhoQ (residues 267 to 486 of PhoQ) [Eguchi 2014]; construction of a functional chimeric protein, equivalent to the full cytosolic part of EnvZ, encompassing the entire catalytic part of the Escherichia coli EnvZ histidine kinase, fused to the HAMP domain of the Archaeoglobus fulgidus Af1503 receptor, generation of a second chimeric mutant version with additional A291F exchange Escherichia coli [Ferris 2014]; H153F (mutation in periplasmic arm, mutant does not show any detectable activity above background at pH 7 or pH 5.6) [Sen 2017]; H226A (mutant can be induced at low pH) [Sen 2017]; H226L (mutant cannot be induced at low pH) [Sen 2017]; H226N (mutant cannot be induced at low pH) [Sen 2017]; H226Q (mutant cannot be induced at low pH) [Sen 2017]; H226Q/S600I (level of activity at pH 7 is very similar to that of EvgS S600I and mutant is inducible at pH 5.6) [Sen 2017]; H226T (mutant cannot be induced at low pH) [Sen 2017]; H226V (mutant cannot be induced at low pH) [Sen 2017]; H226W (mutant cannot be induced at low pH) [Sen 2017]; H63A (noninducible mutant, no protein is detected) [Sen 2017]; H63Q/H106Q/H124Q (mutations in potential His triad, mutant shows the same level of induction as the wild-type EvgS) [Sen 2017]

References:
[Roberts 1994] Roberts, D.L.; Bennett, D.W.; Forst, S.A. Identification of the site of phosphorylation on the osmosensor, EnvZ, of Escherichia coli (1994), J. Biol. Chem., 269, 8728-8733.
[Nagasawa 1992] Nagasawa, S.; Tokishita, S.; Aiba, H.; Mizuno, T. A novel sensor-regulator protein that belongs to the homologous family of signal-transduction proteins involved in adaptive responses in Escherichia coli (1992), Mol. Microbiol., 6, 799-807.
[Pernestig 2001] Pernestig, A.K.; Melefors, O.; Georgellis, D. Identification of UvrY as the cognate response regulator for the BarA sensor kinase in Escherichia coli (2001), J. Biol. Chem., 276, 225-231.
[Comeau 1985] Comeau, D.E.; Ikenaka, K.; Tsung, K.L.; Inouye, M. Primary characterization of the protein products of the Escherichia coli ompB locus: structure and regulation of synthesis of the OmpR and EnvZ proteins (1985), J. Bacteriol., 164, 578-584.
[Kanamaru 1990] Kanamaru, K.; Aiba, H.; Mizuno, T. Transmembrane signal transduction and osmoregulation in Escherichia coli: I. Analysis by site-directed mutagenesis of the amino acid residues involved in phosphotransfer between the two regulatory components, EnvZ and OmpR (1990), J. Biochem., 108, 483-487.
[Tanaka 1998] Tanaka, T.; Saha, S.K.; Tomomori, C.; Ishima, R.; et al. NMR structure of the histidine kinase domain of the E. coli osmosensor EnvZ (1998), Nature, 396, 88-92.
[Tokishita 1992] Tokishita, S.; Kojima, A.; Mizuno, T. Transmembrane signal transduction and osmoregulation in Escherichia coli: functional importance of the transmembrane regions of membrane-located protein kinase, EnvZ (1992), J. Biochem., 111, 707-713.
[Tomomori 1999] Tomomori, C.; Tanaka, T.; Dutta, R.; Park, H.; et al. Solution structure of the homodimeric core domain of Escherichia coli histidine kinase EnvZ (1999), Nat. Struct. Biol., 6, 729-734.
[Ninfa 1991] Ninfa, A.J.; Bennett, R.L. Identification of the site of autophosphorylation of the bacterial protein kinase/phosphatase NRII (1991), J. Biol. Chem., 266, 6888-6893.
[McNally 1991] McNally, D.F.; Matsumura, P. Bacterial chemotaxis signaling complexes: formation of a CheA/CheW complex enhances autophosphorylation and affinity for CheY (1991), Proc. Natl. Acad. Sci. USA, 88, 6269-6273.
[Oosawa 1988] Oosawa, K.; Hess, J.F.; Simon, M.I. Mutants defective in bacterial chemotaxis show modified protein phosphorylation (1988), Cell, 53, 89-96.
[Zhou 1997] Zhou, H.; Dahlquist, F.W. Phosphotransfer site of the chemotaxis-specific protein kinase CheA as revealed by NMR (1997), Biochemistry, 36, 699-710.
[Zhou 1996a] Zhou, H.; McEvoy, M.M.; Lowry, D.F.; Swanson, R.V.; Simon, M.I.; Dahlquist, F.W. Phosphotransfer and CheY-binding domains of the histidine autokinase CheA are joined by a flexible linker (1996), Biochemistry, 35, 433-443.
[Weber 1988] Weber, R.F.; Silverman, P.M. The cpx proteins of Escherichia coli K12. Structure of the cpxA polypeptide as an inner membrane component (1988), J. Mol. Biol., 203, 467-478.
[Makino 1986] Makino, K.; Shinagawa, H.; Amemura, M.; Nakata, A. Nucleotide sequence of the phoR gene, a regulatory gene for the phosphate regulon of Escherichia coli (1986), J. Mol. Biol., 192, 549-556.
[Scholten 1993] Scholten, M.; Tommassen, J. Topology of the PhoR protein of Escherichia coli and functional analysis of internal deletion mutants (1993), Mol. Microbiol., 8, 269-275.
[Yamada 1990] Yamada, M.; Makino, K.; Shinagawa, H.; Nakata, A. Regulation of the phosphate regulon of Escherichia coli: properties of phoR deletion mutants and subcellular localization of PhoR protein (1990), Mol. Gen. Genet., 220, 366-372.
[Drury 1988] Drury, L.S.; Buxton, R.S. Identification and sequencing of the Escherichia coli cet gene which codes for an inner membrane protein, mutation of which causes tolerance to colicin E2 (1988), Mol. Microbiol., 2, 109-119.
[Perraud 1998] Perraud, A.L.; Kimmel, B.; Weiss, V.; Gross, R. Specificity of the BvgAS and EvgAS phosphorelay is mediated by the C-terminal HPt domains of the sensor proteins (1998), Mol. Microbiol., 27, 875-887.
[Walderhaug 1992] Walderhaug, M.O.; Polarek, J.W.; Voelkner, P.; Daniel, J.M.; Hesse, J.E.; Altendorf, K.; Epstein, W. KdpD and KdpE, proteins that control expression of the kdpABC operon, are members of the two-component sensor-effector class of regulators (1992), J. Bacteriol., 174, 2152-2159.
[Zimmann 1995] Zimmann, P.; Puppe, W.; Altendorf, K. Membrane topology analysis of the sensor kinase KdpD of Escherichia coli (1995), J. Biol. Chem., 270, 28282-28288.
[Georgellis 1998] Georgellis, D.; Kwon, O.; De Wulf, P.; Lin, E.C. Signal decay through a reverse phosphorelay in the Arc two-component signal transduction system (1998), J. Biol. Chem., 273, 32864-32869.
[Georgellis 1997] Georgellis, D.; Lynch, A.S.; Lin, E.C. In vitro phosphorylation study of the arc two-component signal transduction system of Escherichia coli (1997), J. Bacteriol., 179, 5429-5435.
[Iuchi 1990] Iuchi, S.; Matsuda, Z.; Fujiwara, T.; Lin, E.C. The arcB gene of Escherichia coli encodes a sensor-regulator protein for anaerobic repression of the arc modulon (1990), Mol. Microbiol., 4, 715-727.
[Golby 1999] Golby, P.; Davies, S.; Kelly, D.J.; Guest, J.R.; Andrews, S.C. Identification and characterization of a two-component sensor-kinase and response-regulator system (DcuS-DcuR) controlling gene expression in response to C4-dicarboxylates in Escherichia coli (1999), J. Bacteriol., 181, 1238-1248.
[Janausch 2002] Janausch, I.G.; Garcia-Moreno, I.; Unden, G. Function of DcuS from Escherichia coli as a fumarate-stimulated histidine protein kinase in vitro (2002), J. Biol. Chem., 277, 39809-39814.
[Ansaldi 2001] Ansaldi, M.; Jourlin-Castelli, C.; Lepelletier, M.; Theraulaz, L.; Mejean, V. Rapid dephosphorylation of the TorR response regulator by the TorS unorthodox sensor in Escherichia coli (2001), J. Bacteriol., 183, 2691-2695.
[Jourlin 1997] Jourlin, C.; Ansaldi, M.; Mejean, V. Transphosphorylation of the TorR response regulator requires the three phosphorylation sites of the TorS unorthodox sensor in Escherichia coli (1997), J. Mol. Biol., 267, 770-777.
[Qin 2003] Qin, L.; Cai, S.; Zhu, Y.; Inouye, M. Cysteine-scanning analysis of the dimerization domain of EnvZ, an osmosensing histidine kinase (2003), J. Bacteriol., 185, 3429-3435.
[Cai 2003] Cai, S.J.; Khorchid, A.; Ikura, M.; Inouye, M. Probing catalytically essential domain orientation in histidine kinase EnvZ by targeted disulfide crosslinking (2003), J. Mol. Biol., 328, 409-418.
[Boyd 2000] Boyd, J.M. Localization of the histidine kinase PilS to the poles of Pseudomonas aeruginosa and identification of a localization domain (2000), Mol. Microbiol., 36, 153-162.
[Khorchid 2006] Khorchid, A.; Ikura, M. Bacterial histidine kinase as signal sensor and transducer (2006), Int. J. Biochem. Cell Biol., 38, 307-312.
[Etzkorn 2008] Etzkorn, M.; Kneuper, H.; Duennwald, P.; Vijayan, V.; Kraemer, J.; Griesinger, C.; Becker, S.; Unden, G.; Baldus, M. Plasticity of the PAS domain and a potential role for signal transduction in the histidine kinase DcuS (2008), Nat. Struct. Mol. Biol., 15, 1031-1039.
[Moore 2009] Moore, J.O.; Hendrickson, W.A. Structural analysis of sensor domains from the TMAO-responsive histidine kinase receptor TorS (2009), Structure, 17, 1195-1204.
[Filippou 2008] Filippou, P.S.; Kasemian, L.D.; Panagiotidis, C.A.; Kyriakidis, D.A. Functional characterization of the histidine kinase of the E. coli two-component signal transduction system AtoS-AtoC (2008), Biochim. Biophys. Acta, 1780, 1023-1031.
[Mueller-Premru 2009] Mueller-Premru, M.; Zidar, N.; Spik, V.C.; Krope, A.; Kikelj, D. Benzoxazine series of histidine kinase inhibitors as potential antimicrobial agents with activity against enterococci (2009), Chemotherapy, 55, 414-417.
[Scheu 2008] Scheu, P.; Sdorra, S.; Liao, Y.F.; Wegner, M.; Basche, T.; Unden, G.; Erker, W. Polar accumulation of the metabolic sensory histidine kinases DcuS and CitA in Escherichia coli (2008), Microbiology, 154, 2463-2472.
[Buelow 2010] Buelow, D.R.; Raivio, T.L. Three (and more) component regulatory systems - auxiliary regulators of bacterial histidine kinases (2010), Mol. Microbiol., 75, 547-566.
[Affandi 2016] Affandi, T.; Issaian, A.V.; McEvoy, M.M. The structure of the periplasmic sensor domain of the histidine kinase CusS shows unusual metal ion coordination at the dimeric interface (2016), Biochemistry, 55, 5296-5306.
[Gudipaty 2014] Gudipaty, S.A.; McEvoy, M.M. The histidine kinase CusS senses silver ions through direct binding by its sensor domain (2014), Biochim. Biophys. Acta, 1844, 1656-1661.
[Eguchi 2014] Eguchi, Y.; Utsumi, R. Alkali metals in addition to acidic pH activate the EvgS histidine kinase sensor in Escherichia coli (2014), J. Bacteriol., 196, 3140-3149.
[Ferris 2014] Ferris, H.U.; Coles, M.; Lupas, A.N.; Hartmann, M.D. Crystallographic snapshot of the Escherichia coli EnvZ histidine kinase in an active conformation (2014), J. Struct. Biol., 186, 376-379.
[Sen 2017] Sen, H.; Aggarwal, N.; Ishionwu, C.; Hussain, N.; Parmar, C.; Jamshad, M.; Bavro, V.N.; Lund, P.A. Structural and functional analysis of the Escherichia coli acid-sensing histidine kinase EvgS (2017), J. Bacteriol., 199, e00310 .
[Bouillet 2020] Bouillet, S.; Wu, T.; Chen, S.; Stock, A.M.; Gao, R. Structural asymmetry does not indicate hemiphosphorylation in the bacterial histidine kinase CpxA (2020), J. Biol. Chem., 295, 8106-8117 .
[Sato 2017] Sato, T.; Takano, A.; Hori, N.; Izawa, T.; Eda, T.; Sato, K.; Umekawa, M.; Miyagawa, H.; Matsumoto, K.; Muramatsu-Fujishiro, A.; Matsumoto, K.; Matsuoka, S.; Hara, H. Role of the inner-membrane histidine kinase RcsC and outer-membrane lipoprotein RcsF in the activation of the Rcs phosphorelay signal transduction system in Escherichia coli (2017), Microbiology, 163, 1071-1080 .
[Mechaly 2017] Mechaly, A.E.; Soto Diaz, S.; Sassoon, N.; Buschiazzo, A.; Betton, J.M.; Alzari, P.M. Structural coupling between autokinase and phosphotransferase reactions in a bacterial histidine kinase (2017), Structure, 25, 939-944.e3 .